Organism: Bordetella parapertussis (strain 12822 / ATCC BAA-587 / NCTC 13253)

Sub-pathway: glycine from L-serine
Step 1 of 1: Serine hydroxymethyltransferase 1, gene glyA1 (BPP0701), UniProt Q7W1I6, EC 2.1.2.1
  (6R)-5,10-methylene-5,6,7,8-tetrahydrofolate + glycine + H2O = (6S)-5,6,7,8-tetrahydrofolate + L-serine [RHEA:15481]
  Cofactors: pyridoxal 5'-phosphate
  Location: Cytoplasm
  Evidence for the pathway: by sequence model
Step 1 of 1: Serine hydroxymethyltransferase 2, gene glyA2 (BPP3875), UniProt Q7W400, EC 2.1.2.1
  (6R)-5,10-methylene-5,6,7,8-tetrahydrofolate + glycine + H2O = (6S)-5,6,7,8-tetrahydrofolate + L-serine [RHEA:15481]
  Cofactors: pyridoxal 5'-phosphate
  Location: Cytoplasm
  Function: Catalyzes the reversible interconversion of serine and glycine with tetrahydrofolate (THF) serving as the one-carbon carrier. This reaction serves as the major source of one-carbon groups required for the biosynthesis of purines, thymidylate, methionine, and other important biomolecules. Also exhibits THF-independent aldolase activity toward beta-hydroxyamino acids, producing glycine and aldehydes, via a retro-aldol mechanism.
  Evidence for the pathway: by sequence model

Pathway: glycine biosynthesis (amino-acid biosynthesis) in Bordetella parapertussis (strain 12822 / ATCC BAA-587 / NCTC 13253).
